3-dehydroquinate dehydratase (gene AROD, UniProt Q1JME5, HMDBP12948); also called 3-dehydroquinase, Type I DHQase, Type I dehydroquinase, DHQ1

Organism: Streptococcus pyogenes MGAS9429
EC: 4.2.1.10
Specific function: Involved in the third step of the chorismate pathway, which leads to the biosynthesis of aromatic amino acids. Catalyzes the cis-dehydration of 3-dehydroquinate (DHQ) and introduces the first double bond of the aromatic ring to yield 3-dehydroshikimate.
Domains: DHquinase_I (PF01487)

Associated metabolites:
D-Erythrose

Pathways:
Biosynthesis of amino acids (map01230); Biosynthesis of secondary metabolites (map01110); chorismate biosynthesis; Phenylalanine, tyrosine and tryptophan biosynthesis (map00400)

Gene Ontology:
Biological process: cellular amino acid biosynthetic process; aromatic amino acid family biosynthetic process; chorismate biosynthetic process
Molecular function: 3-dehydroquinate dehydratase activity

References:
PMID 16636287